Organism: Acinetobacter baylyi (strain ATCC 33305 / BD413 / ADP1)

Member: 3-demethoxyubiquinol 3-hydroxylase, gene coq7 (ACIAD2405), UniProt Q6F9T3, EC 1.14.99.60
  a 5-methoxy-2-methyl-3-(all-trans-polyprenyl)benzene-1,4-diol + AH2 + O2 = a 3-demethylubiquinol + A + H2O [RHEA:50908]
  Cofactors: Fe cation
  Location: Cell membrane; Peripheral membrane protein
  Evidence for the pathway: by sequence model
Member: 4-hydroxybenzoate octaprenyltransferase, gene ubiA (ACIAD2455), UniProt Q6F9N8, EC 2.5.1.39
  all-trans-octaprenyl diphosphate + 4-hydroxybenzoate = 4-hydroxy-3-(all-trans-octaprenyl)benzoate + diphosphate [RHEA:27782]
  Cofactors: Mg(2+)
  Location: Cell inner membrane; Multi-pass membrane protein
  Evidence for the pathway: by sequence model
Member: Probable chorismate pyruvate-lyase, gene ubiC (ACIAD2456), UniProt Q6F9N7, EC 4.1.3.40
  chorismate = 4-hydroxybenzoate + pyruvate [RHEA:16505]
  Location: Cytoplasm
  Function: Removes the pyruvyl group from chorismate, with concomitant aromatization of the ring, to provide 4-hydroxybenzoate (4HB) for the ubiquinone pathway.
  Evidence for the pathway: by sequence model
Member: Ubiquinone biosynthesis O-methyltransferase, gene ubiG (ACIAD0044), UniProt Q6FFY1, EC 2.1.1.222, 2.1.1.64
  a 3-demethylubiquinol + S-adenosyl-L-methionine = a ubiquinol + S-adenosyl-L-homocysteine + H(+) [RHEA:44380]
  a 3-(all-trans-polyprenyl)benzene-1,2-diol + S-adenosyl-L-methionine = a 2-methoxy-6-(all-trans-polyprenyl)phenol + S-adenosyl-L-homocysteine + H(+) [RHEA:31411]
  Function: O-methyltransferase that catalyzes the 2 O-methylation steps in the ubiquinone biosynthetic pathway.
  Evidence for the pathway: by sequence model

Pathway: ubiquinone biosynthesis (cofactor biosynthesis) in Acinetobacter baylyi (strain ATCC 33305 / BD413 / ADP1).
